TFAP2E (transcription factor AP-2 epsilon)
Homo sapiens, CollecTRI

Content: signed transcription factor to target gene interactions collected from curated and text-mined resources

Activated targets (1):
- CXCL1 (C-X-C motif chemokine ligand 1): CytReg; PMID 21134476

Targets with no sign in the literature, counted as activated by default (2):
- COL2A1 (collagen type II alpha 1 chain): ExTRI; PMID 23331625
- ITGA10 (integrin subunit alpha 10): ExTRI; PMID 16684505
